RHEA:60848: a 5'-end diphospho-guanosine in mRNA + N(epsilon)-GMP-L-lysyl-[protein] + 2 H(+) = a 5'-end (5'-triphosphoguanosine)-guanosine in mRNA + L-lysyl-[protein]

Participants:
- a 5'-end diphospho-guanosine in mRNA: GENERIC:15679; reactive part a 5'-end diphospho-guanosine residue (CHEBI:143970)
- N(epsilon)-GMP-L-lysyl-[protein]: GENERIC:13946; reactive part N(epsilon)-GMP-L-lysine residue (CHEBI:138294)
- 2 x H(+) [hydron]: CHEBI:15378; formula H, charge 1; SMILES [H+]
- a 5'-end (5'-triphosphoguanosine)-guanosine in mRNA: GENERIC:15681; reactive part a 5'-end (5'-triphospho-guanosine)-guanosine residue (CHEBI:143971)
- L-lysyl-[protein]: GENERIC:9752; reactive part L-lysine residue (CHEBI:29969)
Reaction SMILES (left to right): *O[C@H]1[C@@H](O)[C@H](N2/C=N\C3=C2N=C(N)NC3=O)O[C@@H]1COP(=O)([O-])OP(=O)([O-])[O-].*N[C@@H](CCCCNP(=O)([O-])OC[C@H]1O[C@@H](N2C=NC3=C2N=C(N)NC3=O)[C@H](O)[C@@H]1O)C(*)=O.[H+].[H+]>>*O[C@H]1[C@@H](O)[C@H](N2/C=N\C3=C2N=C(N)NC3=O)O[C@@H]1COP(=O)([O-])OP(=O)([O-])OP(=O)([O-])OC[C@H]1O[C@@H](N2C=NC3=C2N=C(N)NC3=O)[C@H](O)[C@@H]1O.*N[C@@H](CCCC[NH3+])C(*)=O
Status: approved, chemically balanced.
Comment: RHEA:60848 part of RHEA:60844
Specific form of: N(epsilon)-GMP-L-lysyl-[protein] + a 5'-end diphospho-(purine-ribonucleoside) in mRNA + 2 H(+) = a 5'-end (5'-triphosphoguanosine)-(purine-ribonucleoside) in mRNA + L-lysyl-[protein] (RHEA:54608)

Literature: PMID:7991582, PMID:27317694, PMID:21956912, PMID:6264433
